# UDP-2-acetamido-2,6-dideoxy-beta-L-lyxo-4-hexulose
KEGG compound C20769
Also called: UDP-4-keto-N-acetyl-beta-L-rhamnosamine; UDP-4-keto-L-RhaNAc

[Properties]
* Formula: C17H25N3O16P2
* Exact mass: 589.0710
* Mol weight: 589.34

[Reactions]
* UDP-2-acetamido-2,6-dideoxy-beta-L-lyxo-4-hexulose + NADPH + H+ <=> UDP-2-acetamido-2,6-dideoxy-beta-L-talose + NADP+ (R12552, EC 1.1.1.367)
* UDP-2-acetamido-2,6-dideoxy-beta-L-arabino-hexos-4-ulose <=> UDP-2-acetamido-2,6-dideoxy-beta-L-lyxo-4-hexulose (R12553, EC 1.1.1.367, 1.1.1.-)
* UDP-2-acetamido-2,6-dideoxy-beta-L-lyxo-4-hexulose + NADPH + H+ <=> UDP-2-acetamido-2,6-dideoxy-beta-L-mannose + NADP+ (R12604, EC 1.1.1.-)

[Pathways]
* O-Antigen nucleotide sugar biosynthesis (map00541)
* Metabolic pathways (map01100)
* Biosynthesis of nucleotide sugars (map01250)

[Modules]
* UDP-L-FucNAc biosynthesis, UDP-GlcNAc => UDP-L-FucNAc (M00923)
